# (S)-dihydroorotate
Type: small molecule
Organism: Homo sapiens
Identifier: CHEBI:30864

Targets:
- (S)-dihydroorotate (small molecule) up-regulates the quantity of orotate (small molecule) as its precursor. PMID 30449682